Pathway figure: Simplified repression model of angptl3 promoter activity by PPARB
Paper: Ligand-activated PPARβ efficiently represses the induction of LXR-dependent promoter activity through competition with RXR. Kimihiko Matsusue, et al. Mol Cell Endocrinol. ;256(1-2):23-33. PMC1544360, F7
Possible Homo sapiens genes, matched automatically to the figure's text: RXRA, NCOR2, RXRB, RXRG, NR1H3, TNFRSF10A, NCOR1, ANGPTL3

Caption: A simplified repression model of angptl3 promoter activity by PPARβ. (A) LXRα regulates the angptl3 promoter activity (; ). RXRα facilitates binding of type 2 nuclear receptors to their response elements. Activation by LXRα ligand disassociates repressors N-COR/SMART () and promotes association with co-activator (). (B) PPARβ is also a partner for RXRα. Therefore, activated PPARβ interfers the binding of LXRα to the LXR response element DR4 in the angptl3 promoter. L165041-activated PPARβ may result in higher affinity binding to RXRα. (C) Increased cellular levels of RXRα overcomes the inhibition by PPARβ leading to sufficient LXRα/RXRα for binding to the DR4. Thus, RXRα not only facilitates binding to the DR4 element but also may contribute to the additive effect of LXRα-transcriptional activity through an unknown pathway.
